5 reactions in ModelSEED biochemistry, ordered through shared intermediates.

1. rxn06156 | Poly(1,4-alpha-D-galacturonate) glycanohydrolase | H2O => Digalacturonate | EC 3.2.1.15, 3.2.1.82
2. rxn21843 | digalacturonate lyase | Digalacturonate => D-Galacturonate + 5-keto-4-deoxyuronate | EC 4.2.2.-; dG'0 -8.6 +/- 0.5 kcal/mol (eQuilibrator)
3. rxn23769 | RXN-2102.c | H2O + Methylesterified-homogalacturonan <=> H+ + Methanol + 1-4-alpha-D-galacturonosyl | EC 3.1.1.11
4. rxn44061 | unnamed reaction | H2O + Pectin <=> H+ + Methanol + 1-4-alpha-D-galacturonosyl | EC 3.1.1.11
5. rxn46654 | unnamed reaction | Digalacturonate => D-Galacturonate + 5-Dehydro-4-deoxy-D-glucuronate

The MetaCyc pathway above is pectin degradation I.
Classes: Pectin Degradation; Glycan Degradation; Polysaccharide Degradation; Polymeric Compound Degradation; Glycan Pathways; Carbohydrate Degradation; Degradation/Utilization/Assimilation